Cyanosis
Organism: Homo sapiens
Source: DisGeNet, disease

Members (4):
- ADRA2B, CYB5R3, HBB, TGFB2